Organism: Staphylococcus aureus (strain MRSA252)

Member: Phosphate acyltransferase, gene plsX (SAR1205), UniProt Q6GHK6, EC 2.3.1.274
  a fatty acyl-[ACP] + phosphate = an acyl phosphate + holo-[ACP] [RHEA:42292]
  Location: Cytoplasm
  Evidence for the pathway: by sequence model
Member: Glycerol-3-phosphate acyltransferase, gene plsY (SAR1365), UniProt Q6GH52, EC 2.3.1.275
  an acyl phosphate + sn-glycerol 3-phosphate = a 1-acyl-sn-glycero-3-phosphate + phosphate [RHEA:34075]
  Location: Cell membrane; Multi-pass membrane protein
  Evidence for the pathway: by sequence model

Pathway: phospholipid metabolism (lipid metabolism) in Staphylococcus aureus (strain MRSA252).
